L-ornithine carboxy-lyase (putrescine-forming)
KEGG reaction R00670

[Equation]
L-Ornithine <=> Putrescine + CO2

[Compounds]
- CO2 (C00011, CO2)
- L-Ornithine (C00077, C5H12N2O2)
- Putrescine (C00134, C4H12N2)

[Substrate-product pairs]
- L-Ornithine / Putrescine (RC00299)

[Pathways]
- Arginine and proline metabolism (map00330)
- Glutathione metabolism (map00480)
- Metabolic pathways (map01100)
- Biosynthesis of secondary metabolites (map01110)

[Modules]
- Polyamine biosynthesis, arginine => ornithine => putrescine (M00134)

[Enzymes]
- ornithine decarboxylase (EC 4.1.1.17)

[Orthologs]
- ornithine decarboxylase (ODC1, speC, K01581): human ODC1; budding yeast SPE1; E. coli speF, speC

[Cross-references]
- RHEA: 22967
